A compound

[Properties]
  Sequence: EGVQKEDIPP ADLSDQVPDT ESETRILLQG TPVAQMTEDA VDAERLKHLI VTPSGCGEQN MIGMTPTVIA VHYLDETEQW EKFGLEKRQG ALELIKKGYT QQLAFRQPSS AFAAFVKRAP STWLTAYVVK VFSLAVNLIA IDSQVLCGAV KWLILEKQKP DGVFQEDAPV IHQEMIGGLR NNNEKDMALT AFVLISLQEA KDICEEQVNS LPGSITKAGD FLEANYMNLQ RSYTVAIAGY ALAQMGRLKG PLLNKFLTTA KDKNRWEDPG KQLYNVEATS YALLALLQLK DFDFVPPVVR WLNEQRYYGG GYGSTQATFM VFQALAQYQK DAPDHQELNL DVSLQLPSR
  Type: Peptide
  Organism: Homo sapiens

[Pathways]
  Complement and coagulation cascades (map04610)

[Networks]
  Complement cascade (nt06513)

Name of this compound: Complement component 3dg
KEGG compound C22536
Also called: C3dg

[Cross-references]
  PubChem: 497619895
